Pathway figure: NLR in eXile: Emerging roles of NLRX1 in immunity and human disease
Paper: NLR in eXile: Emerging roles of NLRX1 in immunity and human disease. Robert J. Pickering, et al. Immunology. 2021 Mar;162(3):268-280. PMC7884645, F2
Possible Homo sapiens genes, matched automatically to the figure's text: LAP, ATG16L1, ATG12, ATG5, NLRX1, TUFM, MAVS, TRAF3, TRAF6, IRF3, IRF7, CGAS

Caption: NLRX1 interactions with pathogen sensing pathways. NLRX1 can interact with multiple pathways of pathogen sensing. RNA viruses can be detected by the RIG‐1/MDA5‐MAVS pathway, which can be inhibited by NLRX1 at multiple steps including PCPB2‐mediated degradation of MAVS itself, NLRX1‐TUFM‐driven autophagy, NLRX1‐TRAF6 sequestering and NLRX1‐mediated ubiquitination of the IKK complex downstream of MAVS signalling., Additionally, NLRX1 can inhibit the DNA sensing pathway of cGAS‐STING. NLRX1 can sequester the interaction between STING and TBK1, as well as TRAF3‐mediated signalling downstream of MAVS. NLRX1 can also interact with autophagy proteins to control fungal infection via LC3‐associated phagocytosis. All of these interactions are in place as negative regulators of inflammation and can be exploited by pathogens to aid immune avoidance
